Pathway figure: miRNAs Can Affect Intestinal Epithelial Barrier in Inflammatory Bowel Disease
Paper: miRNAs Can Affect Intestinal Epithelial Barrier in Inflammatory Bowel Disease. Xiangjun Xiao, et al. Front Immunol. 2022;13:868229. PMC9043318, F1
Possible Homo sapiens genes, matched automatically to the figure's text: MYLK, MYLK2, MYLK3, FSD1, FSD1L, MAP3K13, MIR200B, MIR31, RHOA, ROCK1, MROCKI, MIR21, RHOB

Caption: miRNAs control MLCK/p-MLC and Rho/ROCK/p-MLC signaling pathway in IBD. (A) miR-1, miR-185-3p, and miR-200b target and inhibit MLCK or p-MLC levels to block the recombination of TJ proteins, and possibly reverse the impaired intestinal barrier function in IBD. (B) miR-21, miR-31, and miR-199a-5p respectively target and downregulate RhoB, RhoA, and ROCK1 levels, and possibly inhibit the progress of IBD.
